NAADP (cpd09365) in ModelSEED biochemistry

formula C21H23N6O18P3, charge -4, mass 741.0; SMILES Nc1ncnc2c1ncn2[C@@H]1O[C@H](COP(=O)([O-])OP(=O)([O-])OC[C@H]2O[C@@H]([n+]3cccc(C(=O)[O-])c3)[C@H](O)[C@@H]2O)[C@@H](O)[C@H]1OP(=O)([O-])[O-]; InChIKey QOTXBMGJKFVZRD-HISDBWNOSA-J

Synonyms: 2'-NAADP; 2'-NAADP+; NAADP(4+); NAADP+; Nicotinate-adenine dinucleotide phosphate; Nicotinic acid adenine dinucleotide phosphate; nicotinate adenine dinucleotide 2'-phosphate; nicotinate adenine dinucleotide phosphate

KEGG C13051; MetaCyc CPD-15009; ChEBI 75967

Formed in:
- NADP + Niacin <=> Nicotinamide + NAADP (rxn39259, EC 2.4.99.20)
Consumed in:
- NAADP => H+ + Niacin + 2'-Phospho-cyclic ADP-ribose (rxn40380)
- NAADP => Niacin + 2'-phospho-cyclic ADP-ribose (rxn47718)